EC 3.5.1.138: lipoamidase

Other names: pyruvate dehydrogenase inactivase
Class: Hydrolases (EC 3.-.-.-) > Acting on carbon-nitrogen bonds, other than peptide bonds (EC 3.5.-.-) > In linear amides (EC 3.5.1.-)
Reaction catalysed:
- N(6)-[(R)-lipoyl]-L-lysyl-[lipoyl-carrier protein] + H2O = L-lysyl-[lipoyl-carrier protein] + (R)-lipoate
Rhea reactions: N(6)-[(R)-lipoyl]-L-lysyl-[lipoyl-carrier protein] + H2O = L-lysyl-[lipoyl-carrier protein] + (R)-lipoate (RHEA:76519)
Comments:
- The enzyme, characterized from the bacterium Enterococcus faecalis, is a member of the Ser-Ser-Lys triad amidohydrolase family. cf. EC 2.3.1.313.

Swiss-Prot proteins (1 in 1 organisms):
- Enterococcus faecalis (Streptococcus faecalis): lpa (Q5XVM9)
